# EEF1B2
Organism: Homo sapiens
Identifier: P24534
Protein name: Elongation factor 1-beta

Regulation collected from pathway and interaction resources:
- CSNK2A1 (Casein kinase II subunit alpha) acts on EEF1B2 [HPRD, HPRD-phos, PhosphoPoint, PhosphoSite, SIGNOR, iPTMnet, phosphoELM; PMID 14729942, 15302935, 15345747, 17287340, 17693683, 18212344, 18452278, 18491316, 18669648, 19413330, 19415658, 19651622, 19664994, 19664995, 20058876, 20068231, 20166139, 20230923, 8547318, 17081983]
- CSNK2A2 (Casein kinase II subunit alpha') acts on EEF1B2 [HINT, HPRD, HPRD-phos, PhosphoPoint, PhosphoSite, SIGNOR, iPTMnet, phosphoELM; PMID 14729942, 15302935, 15345747, 8547318, 17287340, 17693683, 18212344, 18452278, 18491316, 18669648, 19413330, 19415658, 19651622, 19664994, 19664995, 20058876, 20068231, 20166139, 20230923]
- ULK2 (Serine/threonine-protein kinase ULK2) acts on EEF1B2 [HPRD, PhosphoPoint, SPIKE; PMID 16169070]
- Signalling regulators without a cited paper, each activates EEF1B2: EEF1D [Wang]
- Phosphorylation at Ser106 by CSNK2A1 [HPRD, KEA, PhosphoSite, SIGNOR, phosphoELM; PMID 14729942, 15302935, 15345747, 17287340, 17693683, 18212344, 18452278, 18491316, 18669648, 19413330, 19415658, 19651622, 19664994, 19664995, 20058876, 20068231, 20166139, 20230923, 8547318, 17081983]; CSNK2A2 [HPRD, KEA, PhosphoSite, SIGNOR, phosphoELM; PMID 14729942, 15302935, 15345747, 17287340, 17693683, 18212344, 18452278, 18491316, 18669648, 19413330, 19415658, 19651622, 19664994, 19664995, 20058876, 20068231, 20166139, 20230923, 8547318]
- Phosphorylation at Ser112 by CSNK2A2 [HPRD, KEA, PhosphoSite, SIGNOR; PMID 18669648, 19413330, 19415658, 20068231, 8547318]; CSNK2A1 [HPRD, KEA, PhosphoSite, SIGNOR; PMID 18669648, 19413330, 19415658, 20068231, 8547318]
- Binding partners, no direction known: EEF1A2 [HINT, IntAct, SPIKE; PMID 17353931, 33961781, 17145710]; HARS1 [HPRD, SPIKE; PMID 11829477, 16189514]; TIMP1 [HPRD, SPIKE; PMID 16169070]; TPT1 [HINT, InnateDB; PMID 14623968, 25635048]

Intercellular roles and location: intracellular